Regulon: PyrR regulon
Organism: Staphylococcus capitis SK14
Source: RegPrecise 3
Regulator type: RNA regulatory element
Size: 1 genes in 1 operons
Method: comparative genomics reconstruction; positions are relative to the first gene's start codon
Biological process: Pyrimidine metabolism
Effector: PyrR
Regulator family: RF00515
Regulog: PyrR - Staphylococcaceae

Regulated operons:
- pyrR. Element: TCGTCTTTAATTGCG... at -227 (score 26.1). Genes: pyrR (STACA0001_2193): Uracil phosphoribosyltransferase (EC 2.4.2.9) / Pyrimidine operon regulatory protein PyrR.
